6-methylchrysene
Rattus norvegicus, Comparative Toxicogenomics Database, MeSH C047249

6-methylchrysene results in increased activity of protein:
- Ahr (PMID 25500124)
